Organism: Homo sapiens
Source: CollecTRI2
Regulator class: DNA-binding transcription factor
Content: signed links from curated resources and from text mining of abstracts (ExTRI2); counts in brackets are statements of an increase or a decrease

Activated targets (39):
- TCF7 (transcription factor 7): ExTRI2 (2 up, 0 down); PMID 27922675
- HEY1 (hes related family bHLH transcription factor with YRPW motif 1): ExTRI2; PMID 32444239
- IL6ST (interleukin 6 cytokine family signal transducer): ExTRI2; PMID 29408481
- CCL2 (C-C motif chemokine ligand 2): ExTRI2; PMID 26151573
- LINC00689 (long independently transcribed non-coding RNA 689): ExTRI2; PMID 32196572
- RHOD (ras homolog family member D): ExTRI2; PMID 27108946
- DLL4 (delta like canonical Notch ligand 4): NTNU Curated; PMID 23818617
- MCAM (melanoma cell adhesion molecule): ExTRI2 (2 up, 0 down); PMID 32616889, 34021260
- SEMA3G (semaphorin 3G): ExTRI2; PMID 25290189
- PDGFB (platelet derived growth factor subunit B): ExTRI2 (3 up, 0 down); PMID 26151573, 26573263, 27108946
- MKI67 (marker of proliferation Ki-67): ExTRI2; PMID 30555240
- CCL7 (C-C motif chemokine ligand 7): ExTRI2 (2 up, 0 down); PMID 32616889, 34021260
- NOTCH1 (notch receptor 1): ExTRI2; PMID 34004439
- LYVE1 (lymphatic vessel endothelial hyaluronan receptor 1): ExTRI2; PMID 35190753
- MMP7 (matrix metallopeptidase 7): ExTRI2, NTNU Curated (9 up, 0 down); PMID 22292085, 27922675, 25290189, 32449280, 19429912, 31189744, 31260682, 27108946
- IGF1R (insulin like growth factor 1 receptor): ExTRI2 (2 up, 0 down); PMID 26151573, 27108946
- KDR (kinase insert domain receptor): ExTRI2; PMID 25290189, 17768012
- PROX1 (prospero homeobox 1): ExTRI2, GEREDB, NTNU Curated (7 up, 0 down); PMID 18931657, 20360386, 26939885, 35190753, 32319559
- NR2F2 (nuclear receptor subfamily 2 group F member 2): ExTRI2; PMID 36010266
- CXCR4 (C-X-C motif chemokine receptor 4): ExTRI2; PMID 25290189
- GATA4 (GATA binding protein 4): ExTRI2; PMID 36010266
- CDH2 (cadherin 2): ExTRI2; PMID 19429912, 31189744
- FGFR4 (fibroblast growth factor receptor 4): ExTRI2; PMID 31529503
- EFNB2 (ephrin B2): ExTRI2; PMID 25290189, 22292085
- PTK2 (protein tyrosine kinase 2): ExTRI2; PMID 32319559
- CCL3 (C-C motif chemokine ligand 3): ExTRI2; PMID 26151573
- ABCB1 (ATP binding cassette subfamily B member 1): ExTRI2; PMID 36732767
- TGFB1 (transforming growth factor beta 1): ExTRI2; PMID 26573263
- MYC (MYC proto-oncogene, bHLH transcription factor): ExTRI2 (2 up, 0 down); PMID 27922675, 31260682
- CLDN5 (claudin 5): ExTRI2, GEREDB, NTNU Curated (3 up, 1 down); PMID 18065521, 36620216, 29115856
- MFSD2A (MFSD2 lysolipid transporter A, lysophospholipid): ExTRI2; PMID 36732767
- PDGFA (platelet derived growth factor subunit A): ExTRI2; PMID 26573263
- NAMPT (nicotinamide phosphoribosyltransferase): ExTRI2; PMID 32142369
- FLT4 (fms related receptor tyrosine kinase 4): ExTRI2; PMID 31529503
- CCL5 (C-C motif chemokine ligand 5): ExTRI2; PMID 26151573
- OPRM1 (opioid receptor mu 1): ExTRI2, GEREDB, NTNU Curated (3 up, 0 down); PMID 11353810, 21198637
- CCND1 (cyclin D1): ExTRI2 (2 up, 0 down); PMID 27922675, 31189744, 31260682
- VCAM1 (vascular cell adhesion molecule 1): ExTRI2, NTNU Curated (2 up, 0 down); PMID 14634005, 17768012
- RHOA (ras homolog family member A): ExTRI2 (3 up, 0 down); PMID 26151573, 26573263, 27108946

Targets with no sign in the literature, given a positive sign by the database's default rules (13):
- AKT1 (AKT serine/threonine kinase 1): ExTRI2; PMID 31260682
- BAX (BCL2 associated X, apoptosis regulator): ExTRI2; PMID 29266413
- BCL2 (BCL2 apoptosis regulator): ExTRI2; PMID 29266413
- CASP3 (caspase 3): ExTRI2; PMID 29266413, 31189744
- CDKN1A (cyclin dependent kinase inhibitor 1A): ExTRI2; PMID 29266413
- CFTR (CF transmembrane conductance regulator): ExTRI2; PMID 25631877
- IL7R (interleukin 7 receptor): ExTRI2; PMID 19429912
- LAMA5 (laminin subunit alpha 5): ExTRI2; PMID 9735344
- MMP2 (matrix metallopeptidase 2): ExTRI2; PMID 31189744
- MTA1 (metastasis associated 1): ExTRI2; PMID 31189744
- TNC (tenascin C): ExTRI2; PMID 28512199
- TP53 (tumor protein p53): ExTRI2; PMID 29266413
- WNT5A (Wnt family member 5A): ExTRI2; PMID 28512199

Regulator: SOX18 (SRY-box transcription factor 18)
